# D(1A) dopamine receptor (gene DRD1, UniProt P21728, HMDBP10808, locus 5q35.1); also called Dopamine D1 receptor

Organism: Homo sapiens
Location: Cell membrane; Endoplasmic reticulum membrane; Multi-pass membrane protein; Multi-pass membrane protein
General function: Involved in G-protein coupled receptor protein signaling pathway
Specific function: This is one of the five types (D1 to D5) of receptors for dopamine. The activity of this receptor is mediated by G proteins which activate adenylyl cyclase
Domains: 7tm_1 (PF00001)

## Pathways
3-Methylthiofentanyl Action Pathway (SMP00679); Alfentanil Action Pathway (SMP00413); Alvimopan Action Pathway (SMP00685); Anileridine Action Pathway (SMP00674); Benzocaine Action Pathway (SMP00392); Bupivacaine Action Pathway (SMP00393); Buprenorphine Action Pathway (SMP00684); Carfentanil Action Pathway (SMP00414); Chloroprocaine Action Pathway (SMP00394); Citalopram Action Pathway (SMP00424); Cocaine Action Pathway (SMP00395); Codeine Action Pathway (SMP00405); Desipramine Action Pathway (SMP00423); Dezocine Action Pathway (SMP00676); Dibucaine Action Pathway (SMP00396); Dihydromorphine Action Pathway (SMP00689); Dimethylthiambutene Action Pathway (SMP00680); Diphenoxylate Action Pathway (SMP00675); Dopamine Activation of Neurological Reward System (SMP00308); Escitalopram Action Pathway (SMP00425); Ethylmorphine Action Pathway (SMP00681); Fentanyl Action Pathway (SMP00415); Fluoxetine Action Pathway (SMP00426); Heroin Action Pathway (SMP00407); Hydrocodone Action Pathway (SMP00411); Hydromorphone Action Pathway (SMP00410); Imipramine Action Pathway (SMP00422); Ketobemidone  Action Pathway (SMP00690); Levallorphan Action Pathway (SMP00683); Levobupivacaine Action Pathway (SMP00397); Levomethadyl Acetate Action Action Pathway (SMP00677); Levorphanol Action Pathway (SMP00673); Lidocaine (Local Anaesthetic) Action Pathway (SMP00398); Mepivacaine Action Pathway (SMP00399); Methadone Action Pathway (SMP00408); Methadyl Acetate Action Pathway (SMP00678); Morphine Action Pathway (SMP00406); Nalbuphine Action Pathway (SMP00691); Naloxone Action Pathway (SMP00688); Naltrexone Action Pathway (SMP00687); Nicotine Action Pathway (SMP00431); Oxybuprocaine Action Pathway (SMP00400); Oxycodone Action Pathway (SMP00409); Oxymorphone Action Pathway (SMP00412); Pentazocine Action Pathway (SMP00686); Prilocaine Action Pathway (SMP00401); Procaine Action Pathway (SMP00402); Proparacaine Action Pathway (SMP00403); Propoxyphene Action Pathway (SMP00672); Remifentanil Action Pathway (SMP00416); Ropivacaine Action Pathway (SMP00404); Sufentanil Action Pathway (SMP00417); Tramadol Action Action Pathway (SMP00671)

## Associated metabolites
Olanzapine; Dopamine (PMID 17301410, 17455212, 17449449, 17394052, 17468175); Quetiapine; Ziprasidone (PMID 17848919); Cabergoline (PMID 18691132, 10641988, 16982285, 11436517); Ropinirole (PMID 18691132); Methylergonovine (PMID 17139284, 17016423, 15930499, 10200235, 11752352); Thiethylperazine (PMID 17139284, 17016423); Loxapine (PMID 11752352); Pramipexole (PMID 10641988); Promazine 5-sulfoxide (PMID 17139284, 17016423); Chlorpromazine (PMID 7918347); Haloperidol (PMID 11752352, 10531405); Triflupromazine (PMID 17139284, 17016423); Amoxapine (PMID 11180191); Lisuride (PMID 17139284, 17016423, 18691132); Fluphenazine (PMID 11752352, 11113312, 10531405, 11873706); Thioridazine (PMID 8720030); Apomorphine (PMID 11752352, 12453049, 18691132, 10641988); Trimipramine (PMID 8863001); Propiomazine (PMID 17139284, 17016423); Fenoldopam (PMID 11752352, 19293728, 8103596); Minaprine (PMID 17139284, 17016423); Perphenazine (PMID 17455212, 2573104); Flupenthixol (PMID 17139284, 17016423, 10531405, 17111172); Carphenazine (PMID 4889058, 4887393, 4861216); Acetophenazine (PMID 17139284, 17016423); Pergolide (PMID 11752352, 18691132, 10641988); Bromocriptine (PMID 18691132); L-Dopa (PMID 18549347, 11978145, 9633680); Aripiprazole (PMID 17848919); Chlorprothixene (PMID 17139284, 17016423, 1830565); Paliperidone (PMID 7520908, 7531353); Methotrimeprazine (PMID 15701205); Propericiazine (PMID 7918347); Acepromazine (PMID 7918347); Pipotiazine (PMID 7918347); Thioproperazine (PMID 7918347); Thiothixene (PMID 3039860, 7918347); Zuclopenthixol (PMID 1822319, 10222441); Rotigotine (PMID 18691132)

## Gene Ontology
Component: cell part; membrane part; intrinsic to membrane; integral to membrane
Function: molecular transducer activity; dopamine receptor activity; g-protein coupled amine receptor activity; g-protein coupled receptor activity; transmembrane receptor activity; receptor activity; signal transducer activity
Process: g-protein coupled receptor protein signaling pathway; cell surface receptor linked signaling pathway; signaling pathway; signaling

## References
PMID 14702039, PMID 15489334, PMID 2144334, PMID 2168520, PMID 1975640, PMID 8471124, PMID 10618483